Rhododendrin
KEGG compound C09965

## Properties
Formula: C16H24O7
Exact mass: 328.1522
Mol weight: 328.36

## Cross-references
CAS: 497-78-9
PubChem: 12151
ChEBI: 8832
KNApSAcK: C00003014
J-GLOBAL: J142.196D
